18-hydroxycorticosterone + 2 reduced [adrenodoxin] + O2 + 2 H(+) = aldosterone + 2 oxidized [adrenodoxin] + 2 H2O
Rhea reaction RHEA:50792

Participants:
- 18-hydroxycorticosterone: CHEBI:16485; formula C21H30O5, charge 0; SMILES C[C@]12CCC(=O)C=C1CC[C@@H]1[C@@H]2[C@@H](O)C[C@]2(CO)[C@@H](C(=O)CO)CC[C@@H]12
- O2 [dioxygen]: CHEBI:15379; formula O2, charge 0; SMILES O=O
- 2 x reduced [adrenodoxin]: GENERIC:9998; reactive part [2Fe-2S](1+) (CHEBI:33738)
- 2 x H(+) [hydron]: CHEBI:15378; formula H, charge 1; SMILES [H+]
- aldosterone: CHEBI:27584; formula C21H28O5, charge 0; SMILES C[C@]12CCC(=O)C=C1CC[C@@H]1[C@@H]2[C@@H](O)C[C@]2(C=O)[C@@H](C(=O)CO)CC[C@@H]12
- 2 x oxidized [adrenodoxin]: GENERIC:9999; reactive part [2Fe-2S](2+) (CHEBI:33737)
- 2 x H2O [water]: CHEBI:15377; formula H2O, charge 0; SMILES O
Reaction SMILES (left to right): [H][C@@]12CC/C3=C/C(=O)CC[C@]3(C)[C@@]1([H])[C@@H](O)C[C@]1(CO)[C@@H](C(=O)CO)CC[C@]12[H].S1[Fe]S[Fe+]1.S1[Fe]S[Fe+]1.O=O.[H+].[H+]>>[H][C@@]12CC[C@]([H])(C(=O)CO)[C@@]1(C=O)C[C@H](O)[C@@]1([H])[C@@]2([H])CCC2=CC(=O)CC[C@@]21C.S1[Fe+]S[Fe+]1.S1[Fe+]S[Fe+]1.[H]O[H].[H]O[H]
Status: approved, chemically balanced.
Cross-references: KEGG R03263; MetaCyc RXN66-361

Enzymes curated in Swiss-Prot (7 proteins, 7 organisms):
- Homo sapiens (Human): CYP11B2, Cytochrome P450 11B2, mitochondrial (P19099; physiological direction left-to-right; experimental; PMID:11856349, PMID:15356073, PMID:1594605, PMID:9814506, PMID:22446688, PMID:12530636, PMID:1518866, PMID:1775135)
- Rattus norvegicus (Rat): Cyp11b2, Cytochrome P450 11B2, mitochondrial (P30099; physiological direction left-to-right; experimental; PMID:1765101, PMID:1562515, PMID:2350348, PMID:2738055, PMID:8333830)
- Bos taurus (Bovine): CYP11B1, Cytochrome P450 11B1, mitochondrial (P15150; physiological direction left-to-right; curator inference; PMID:10491169)
- Mesocricetus auratus (Golden hamster): CYP11B2, Cytochrome P450 11B2, mitochondrial (Q64658; physiological direction left-to-right; by similarity)
- Mus musculus (Mouse): Cyp11b2, Cytochrome P450 11B2, mitochondrial (P15539; physiological direction left-to-right; by similarity)
- Ovis aries (Sheep): CYP11B1, Cytochrome P450 11B1, mitochondrial (P51663; physiological direction left-to-right; by similarity)
- Sus scrofa (Pig): CYP11B1, Cytochrome P450 11B1, mitochondrial (Q29552; physiological direction left-to-right; by similarity)

Literature: PMID:1594605, PMID:23322723, PMID:1518866, PMID:1775135, PMID:22446688, PMID:9814506, PMID:4381410, PMID:26195035, PMID:12530636
